Neurodegeneration
Key event 1514, AOP-Wiki

Level of organisation: Organ
Upstream events: General Apoptosis

Part of:
- CYP2E1 activation and formation of protein adducts leading to neurodegeneration (AOP 260, as adverse outcome)

How it works:
Neurodegeneration is the loss of neuron cells in the brain and spinal cord. The loss of neurons can either be functional loss, also called ataxia, or sensory dysfunction, known as dementia. The brain is organized in different parts which all have their own function in an individual. So which affect the neurodegeneration has on an individual it depends on where neuron loss occurs.

How it is measured or detected:
A biomarker is needed since a common way to detect neurodegeneration is with the use of a PET scan. Although this technique works, another in vitro method needed to predict whether a chemical can induce neurodegeneration before it damages a whole brain. A possible biomarker of neurodegeneration can be found in the cerebrospinal fluid. These biomarkers are the spectrin breakdown products, specifically SBDP-145. There are two possible ways of measuring SBDP-145. First quantification can be done with an ELISA technique, from a sample taken out of the cerebrospinal fluid. Another way is to label SBDP-145 with the use of immunohistochemistry, so that the expression and release of SBDP-145 can be made visible.

References:
Uttara, B., Singh, A. V, Zamboni, P. & Mahajan, R. T. Oxidative stress and neurodegenerative diseases: a review of upstream and downstream antioxidant therapeutic options. Curr. Neuropharmacol. 7, 65–74 (2009).
Pritt, M. L. et al. Initial biological qualification of SBDP-145 as a biomarker of compound-induced neurodegeneration in the rat. Toxicol. Sci. 141, 398–408 (2014).